MNXR114449: 4-methyl-5-nitrocatechol,NADH:oxygen 5-oxidoreductase (5-hydroxylating, nitrite-forming)

Reaction: nitrite + 2-hydroxy-5-methylquinone + H(+) + NAD(+) + H2O = NADH + 4-methyl-5-nitrocatechol + O2
Mass and charge balanced.
Compounds:
- nitrite (MNXM107; chebi:16301), NO2, charge -1, SMILES O=N[O-]
- 2-hydroxy-5-methylquinone (MNXM1370744; chebi:88190), C7H5O3, charge -1, SMILES CC1=CC(=O)C([O-])=CC1=O
- H(+) (MNXM1; mnx:PROTON), H, charge 1, SMILES [H+]
- NAD(+) (MNXM8; chebi:57540), C21H26N7O14P2, charge -1, SMILES NC(=O)C1=CC=C[N+]([C@@H]2O[C@H](COP(=O)([O-])OP(=O)([O-])OC[C@H]3O[C@@H](N4C=NC5=C4N=CN=C5N)[C@H](O)[C@@H]3O)[C@@H](O)[C@H]2O)=C1
- H2O (WATER; mnx:WATER), H2O, charge 0, SMILES [H]O[H]
- NADH (MNXM10; chebi:57945), C21H27N7O14P2, charge -2, SMILES NC(=O)C1=CN([C@@H]2O[C@H](COP(=O)([O-])OP(=O)([O-])OC[C@H]3O[C@@H](N4C=NC5=C4N=CN=C5N)[C@H](O)[C@@H]3O)[C@@H](O)[C@H]2O)C=CC1
- 4-methyl-5-nitrocatechol (MNXM6897; chebi:81666), C7H7NO4, charge 0, SMILES CC1=C([N+](=O)[O-])C=C(O)C(O)=C1
- O2 (MNXM735438; chebi:15379), O2, charge 0, SMILES O=O
EC numbers: 1.14.13.210 (4-methyl-5-nitrocatechol 5-monooxygenase)

The same reaction in each source database:
- KEGG R11150 (4-methyl-5-nitrocatechol,NADH:oxygen 5-oxidoreductase (5-hydroxylating, nitrite-forming)): 4-Methyl-5-nitrocatechol + NADH + Oxygen + H+ <=> 2-Hydroxy-5-methylquinone + NAD+ + Nitrite + H2O
- Rhea 48016: 4-methyl-5-nitrocatechol + NADH + O2 = 2-hydroxy-5-methylquinone + nitrite + NAD(+) + H2O + H(+)
